Automatic matches of the figure's words to Homo sapiens gene names (unchecked): BAD, RAB35, RAB10, PDK1, PDK2, FOXO1, GSK3B, PDX1, TSC2, TSC1, MTOR, RHEB, INS, CDC42, INSR, TAP2, IRS1, IRS2, FGFR1

Caption: The targets of hsa-miR-1307. ITGA, ITGB, RTK, and Cytokine receptors are the most important receptors to activate the PI3K. Plus, CDK as the cell cycle progression regulator and BCL2 as anti-apoptotic protein are the most important proteins in cell survival and division; hsa-miR-1307 plays a critical role in suppressing the tumorgenesis and cell proliferation by inhibiting these two genes. On the other hand, hsa-miR-1307 by repressing Erk, PKC, VDCC, and PDX1 can affect type 2 diabetes signaling pathway. Furthermore, the inhibiting effect of hsa-miR-1307 on EPSIN, AP-2, and PIP5k. Rab10, Rab35, PKC, and Actin has a significant role in endocytosis and maybe exocytosis signaling pathways.
Paper: Predicted therapeutic targets for COVID-19 disease by inhibiting SARS-CoV-2 and its related receptors. Negar Balmeh, et al. Inform Med Unlocked. 2020;20:100407-100407. PMC7411426, Fig. 2
Pathway figure: Targets of hsa-miR-1307
